Curated chemical-gene interactions, Comparative Toxicogenomics Database
Organism: Homo sapiens

The compound results in increased secretion of protein:
- CKM, ENO2 (PMID 31957492)

Compound: fluoroacetic acid (MeSH C014815)
